Putative miRNAs for the diagnosis of dyslexia, dyspraxia, and specific language impairment
Putative miRNAs for the diagnosis of dyslexia, dyspraxia, and specific language impairment. Alexander Rudov, et al. Epigenetics. 2013 Oct 1;8(10):1023-1029. PMC3891682, F2

Figure 2. Targets of the axon guidance pathway likely altered in dyspraxia. The comparison of with denotes the possible importance of semaphorin signaling in the pathology of dyspraxia, while ephrin and netrin signaling are present too. As can be seen, the pathways lead to a favoring of axon repulsion through the PAK kinases and to axon attraction through RAC1; therefore, possible loss of balance between axon repulsion and axon attraction could be the result of deregulated expression of the semaphorin signaling.

Candidate Homo sapiens genes, from OCR of the figure and alias matching: NTN1, RAC1, ABLIM1, DCC, SEMA3D, L1CAM, SEMA4F, GNAI3, SEMA5A, PLXNA2, SEMA6A, PAK6, PAK4, SEMA6D, LIMK2, EFNA5, ROCK1, EFNA1, EPHA7, EFNB2, EPHB4, RASA1
